Text mining of the figure suggests these Homo sapiens genes: TNF, IGFBP7, TIMP2, FGF21, CKM, COL1A1, VWF, FGF23

Caption: Biological substrates underpinning cardiovascular–kidney–metabolic disease (CKM) and their associated biomarkers and therapeutic classes. CKM arises from interconnected biological processes including inflammation, fibrosis, renal tubular stress, microvascular injury, mitochondrial dysfunction, and endocrine crosstalk. Each domain represents a distinct yet overlapping pathway contributing to progressive multiorgan dysfunction. Representative circulating and urinary biomarkers are shown for each pathway, illustrating how molecular signatures may capture upstream disease activity before overt organ dysfunction becomes clinically apparent. Major cardiorenal therapeutic classes including glucagon-like peptide-1 receptor agonists (GLP-1 RAs), sodium–glucose cotransporter-2 inhibitors (SGLT2 inhibitors), renin–angiotensin–aldosterone system (RAAS) blockade and nonsteroidal mineralocorticoid receptor antagonists (nsMRAs) are mapped to their principal biological substrates, although these therapies exert effects across multiple CKM pathways. CKM, cardiovascular–kidney–metabolic disease; COL1A1, collagen type I alpha 1 chain; FGF21, fibroblast growth factor 21; GDF-15, growth differentiation factor-15; hsCRP, high-sensitivity C-reactive protein; IGFBP7, insulin-like growth factor binding protein-7; IL-6, interleukin-6; KIM-1, kidney injury molecule-1; MMP, matrix metalloproteinase; mtDNA, mitochondrial DNA; NGAL, neutrophil gelatinase-associated lipocalin; sST2, soluble suppression of tumorigenicity 2; TIMP, tissue inhibitor of metalloproteinases; TNF-α, tumor necrosis factor alpha; TNFR1/2, tumor necrosis factor receptors 1 and 2; vWF, von Willebrand factor
Paper: Beyond eGFR and Albuminuria: Biological Pathways and Multiomics in Cardiovascular–Kidney–Metabolic Disease. William R. Marshall, et al. Kidney Int Rep. 2026 Aug;11(8). PMC13264040, F3
Pathway figure: Biological substrates underpinning cardiovascular–kidney–metabolic disease (CKM) and their associated biomarkers and therapeutic classes
